Target: Mgu
Organism: Homo sapiens
Identifier: P10746
Protein name: Uroporphyrinogen-III synthase

Regulation collected from pathway and interaction resources:
Binding partners, no direction known: Mgu [HINT, HPRD; PMID 11689424]; UBQLN4 [HPRD, SPIKE; PMID 16713569]

Intercellular roles and location: intracellular